Benzo[a]pyrene activates interleukin-6 induction and suppresses nitric oxide-induced apoptosis in rat vascular smooth muscle cells
Benzo[a]pyrene activates interleukin-6 induction and suppresses nitric oxide-induced apoptosis in rat vascular smooth muscle cells. Huei-Ping Tzeng, et al. PLoS One. 2017;12(5):e0178063. PMC5439712, F7

. A proposed model showed the ability of benzo[a]pyrene to suppress a death signal in VSMCs triggered by NO through an IL-6 signaling pathway.

Text mining of the figure suggests these Homo sapiens genes: MAPK13, MAPK14, MAPK12, IL6, SIL1, MAPK11, AHR
